beta-lactamase class A BlaZ
KEGG ortholog K18766
Symbol: blaZ
EC: 3.5.2.6

Reactions catalysed:
  Penicillin + H2O <=> Penicilloic acid (R06363)

Pathways:
  beta-Lactam resistance (map01501)

Modules:
  beta-Lactam resistance, Bla system (M00627)

Functional classification:
  KEGG Orthology (KO) > Brite Hierarchies > Protein families: signaling and cellular processes > Antimicrobial resistance genes
  Enzymes > 3. Hydrolases > 3.5  Acting on carbon-nitrogen bonds, other than peptide bonds > 3.5.2  In cyclic amides > 3.5.2.6  beta-lactamase
  Antimicrobial resistance genes > Gene sets > beta-Lactam resistance modules > beta-Lactam resistance, Bla system

Cross-references:
  COG: COG2367
  GO: 0008800
